Organism: Homo sapiens
Source: HPA subcellular, additional location

Members (38):
AGL, AMZ2, ANKZF1, CACNA1G, CCDC82, CGAS, CPLANE2, DALRD3, DKK3, DNAJC28, ELL, FAS, GLIS1, HMBOX1, IGHMBP2, ITGB1BP1, LETM2, LRRC2, MESD, MSANTD3, MYH9, NUFIP2, PAPOLG, PARG, PBX1, PBX3, PIR, POLR3G, PSKH2, RANBP9, SCARF2, SCMH1, SETBP1, SNRPD3, TMEM132E, TRMT13, ZFAND5, ZSCAN12

Category: Cytosol;Nuclear bodies